4,4'-diapolycopenoate synthase
EC 1.2.99.10
Class: Oxidoreductases > Acting on the aldehyde or oxo group of donors > With unknown physiological acceptors
Systematic name: 4,4'-diapolycopen-4-al,donor:oxygen oxidoreductase (4,4'-diapolycopen-4-oate-forming)
Also called: crtNc; 4,4'-diapolycopenealdehyde oxidase (misleading)

[Reaction]
  (1) 4,4'-diapolycopen-4-al + H2O + acceptor = 4,4'-diapolycopen-4-oate + reduced acceptor
  (2) 4,4'-diapolycopene-4,4'-dial + 2 H2O + 2 acceptor = 4,4'-diapolycopene-4,4'-dioate + 2 reduced acceptor

[Reactions in KEGG]
  4,4'-Diapolycopen-4-al + H2O + Acceptor <=> 4,4'-Diapolycopen-4-oate + Reduced acceptor (R11913)
  4,4'-Diapolycopenedial + 2 H2O + 2 Acceptor <=> 4,4'-Diapolycopene-4,4'-dioate + 2 Reduced acceptor (R11914)

[Substrates]
  4,4'-diapolycopen-4-al; H2O; acceptor; 4,4'-diapolycopene-4,4'-dial

[Products]
  4,4'-diapolycopen-4-oate; reduced acceptor; 4,4'-diapolycopene-4,4'-dioate

[Pathways]
  Carotenoid biosynthesis (map00906)
  Biosynthesis of secondary metabolites (map01110)

[Comment]
  The enzyme has been described from the bacteria Methylomonas sp. 16a and Bacillus indicus.

[Orthologs]
  4,4'-diapolycopenoate synthase / 4,4'-diaponeurosporenal dehydrogenase (crtNc, aldH, K25072)
  4,4'-diapolycopenoate synthase (ald, crtNc, K22445)

[History]
  EC 1.2.99.10 created 2017

[References]
  Tao L et al. Novel carotenoid oxidase involved in biosynthesis of 4,4'-diapolycopene dialdehyde. Appl Environ Microbiol 71:3294-301 (2005) PMID:15933032
  Steiger S et al. Annotation and functional assignment of the genes for the C30 carotenoid pathways from the genomes of two bacteria: Bacillus indicus and Bacillus firmus. Microbiology 161:194-202 (2015) PMID:25326460
